Reaction: 4-aminobenzoate + L-glutamate = N-(4-aminobenzoyl)-L-glutamate + H2O
Mass and charge balanced.
Compounds:
- 4-aminobenzoate (MNXM421; chebi:17836), C7H6NO2, charge -1, SMILES NC1=CC=C(C(=O)[O-])C=C1
- L-glutamate (MNXM741173; chebi:29985), C5H8NO4, charge -1, SMILES [NH3+][C@@H](CCC(=O)[O-])C(=O)[O-]
- N-(4-aminobenzoyl)-L-glutamate (MNXM7553; chebi:60903), C12H12N2O5, charge -2, SMILES NC1=CC=C(C(=O)N[C@@H](CCC(=O)[O-])C(=O)[O-])C=C1
- H2O (WATER; mnx:WATER), H2O, charge 0, SMILES [H]O[H]

The same reaction in each source database:
- MetaCyc: H2O + N-(4-aminobenzoyl)-L-glutamate => 4-aminobenzoate + L-glutamate
- Rhea: N-(4-aminobenzoyl)-L-glutamate + H2O = 4-aminobenzoate + L-glutamate
- ModelSEED: H2O + 4-aminobenzoyl-glutamate = L-Glutamate + ABEE

Names: RXN0-5040.c
EC numbers: 3.5.1; 3.5.1.-
Source identifiers: MetaCyc RXN0-5040, Rhea 35495, ModelSEED rxn26090
MetaNetX MNXR123188
